# Calcium-activated chloride channel regulator 2 (gene CLCA2, UniProt Q9UQC9, HMDBP07592, locus 1p22.3); also called CaCC-3, Calcium-activated chloride channel family member 2, Calcium-activated chloride channel protein 3, Calcium-activated chloride channel regulator 2, 109 kDa form, Calcium-activated chloride channel regulator 2, 35 kDa form, hCLCA2, hCaCC-3

Organism: Homo sapiens
EC: 3.4.-.-
Location: Calcium-activated chloride channel regulator 2; 109 kDa form:Secreted
General function: Involved in chloride channel activity
Specific function: Play a role in modulating chloride current across the plasma membrane in a calcium-dependent manner, and cell adhesion. Involved in basal cell adhesion and/or stratification of squamous epithelia. May act as a tumor suppressor in breast and colorectal cancer. Plays a key role for cell adhesion in the beginning stages of lung metastasis via the binding to ITGB4
Domains: VWA (PF00092), CLCA_N (PF08434), DUF1973 (PF09315)

## Associated metabolites
Calcium; Chloride ion

## References
PMID 14702039, PMID 15489334, PMID 16959974, PMID 10362588, PMID 10437792, PMID 11262615, PMID 10554024, PMID 11445004, PMID 11320086, PMID 14966209, PMID 15707651, PMID 16158324, PMID 16873362